Pathway: L-proline biosynthesis
Organism: Pseudomonas putida (strain GB-1)

Class: Amino-acid biosynthesis

Sub-pathway: L-glutamate 5-semialdehyde from L-glutamate
Step 1 of 2: Glutamate 5-kinase, gene proB (PputGB1_0723), UniProt B0KMF7, EC 2.7.2.11
  L-glutamate + ATP = L-glutamyl 5-phosphate + ADP [RHEA:14877]
  Location: Cytoplasm
  Function: Catalyzes the transfer of a phosphate group to glutamate to form L-glutamate 5-phosphate.
  Evidence for the pathway: by sequence model
Step 2 of 2: Gamma-glutamyl phosphate reductase, gene proA (PputGB1_4864), UniProt B0KJY5, EC 1.2.1.41
  L-glutamate 5-semialdehyde + phosphate + NADP(+) = L-glutamyl 5-phosphate + NADPH + H(+) [RHEA:19541]
  Location: Cytoplasm
  Evidence for the pathway: by sequence model
